Pathway: CMP-3-deoxy-D-manno-octulosonate biosynthesis
Organism: Burkholderia lata (strain ATCC 17760 / DSM 23089 / LMG 22485 / NCIMB 9086 / R18194 / 383)

Class: Nucleotide-sugar biosynthesis

Sub-pathway: CMP-3-deoxy-D-manno-octulosonate from 3-deoxy-D-manno-octulosonate and CTP
Step 1 of 1: 3-deoxy-manno-octulosonate cytidylyltransferase 1, gene kdsB1 (Bcep18194_A5878), UniProt Q39DJ4, EC 2.7.7.38
  3-deoxy-alpha-D-manno-oct-2-ulosonate + CTP = CMP-3-deoxy-beta-D-manno-octulosonate + diphosphate [RHEA:23448]
  Location: Cytoplasm
  Function: Activates KDO (a required 8-carbon sugar) for incorporation into bacterial lipopolysaccharide in Gram-negative bacteria.
  Evidence for the pathway: by sequence model
Step 1 of 1: 3-deoxy-manno-octulosonate cytidylyltransferase 2, gene kdsB2 (Bcep18194_C7390), UniProt Q39M82, EC 2.7.7.38
  3-deoxy-alpha-D-manno-oct-2-ulosonate + CTP = CMP-3-deoxy-beta-D-manno-octulosonate + diphosphate [RHEA:23448]
  Location: Cytoplasm
  Evidence for the pathway: by sequence model
